Organism: Homo sapiens
Source: UniProt family, family

Members (4):
- GPR107, GPR108, TMEM87A, TMEM87B

Category: LU7TM